Active ingredient–shared target–pathway network analysis
Role of Ca2+/calmodulin and PI3K/AKT signaling pathways and active ingredients of BaoTaiYin in treatment of recurrent miscarriage. Li Ji, et al. Front Mol Biosci. 2025;12(NA). PMC11975862, F7

Active ingredient–shared target–pathway network analysis. Orange triangles represent the disease (recurrent miscarriage, RM) and the drug (BaoTaiYin, BTY), yellow circles represent the herbs present in BTY, blue arrows represent pathways, red diamonds represent active ingredients, and green rectangles represent targets

Automatic matches of the figure's words to Homo sapiens gene names (unchecked): MDM2, REN, SHBG
